# LRP4
Type: protein
Organism: Homo sapiens
Identifier: O75096
Protein name: Low-density lipoprotein receptor-related protein 4

Curated causal relations that act on it:
- AGRN (Agrin) up-regulates the activity of LRP4 by binding.
  Evidence (PMID 23458718; Homo sapiens, muscle): AGRN is released by the nerve and binds to LRP4, which then binds to MuSK. This interaction leads to MuSK autophosphorylation and activation of its kinase function, leading to anterograde signalling by subsequent phosphorylation of DOK7 (not shown), which binds MuSK as a dimer.
- SDF2L1 (Stromal cell-derived factor 2-like protein 1) up-regulates the activity of LRP4 by binding.
  Evidence (PMID 24140340; Homo sapiens, HEK-293 cell): Here, we show that the chaperon Mesdc2 binds to the intracellular form of Lrp4 and promotes its glycosylation and cell-surface expression. These results suggest that Mesdc2 plays an essential role in NMJ formation by promoting Lrp4 maturation.